A KEGG ortholog group

## Reactions catalysed
  ATP + Acetyl-CoA + HCO3- <=> ADP + Orthophosphate + Malonyl-CoA (R00742)
  ATP + Holo-[carboxylase] + HCO3- <=> ADP + Orthophosphate + Carboxybiotin-carboxyl-carrier protein (R04385)
  Acetyl-CoA + Carboxybiotin-carboxyl-carrier protein <=> Malonyl-CoA + Holo-[carboxylase] (R04386)

## Pathways
  Fatty acid biosynthesis (map00061)
  Aflatoxin biosynthesis (map00254)
  Pyruvate metabolism (map00620)
  Propanoate metabolism (map00640)
  Metabolic pathways (map01100)
  Biosynthesis of secondary metabolites (map01110)
  Microbial metabolism in diverse environments (map01120)
  Fatty acid metabolism (map01212)
  AMPK signaling pathway (map04152)
  Insulin signaling pathway (map04910)
  Glucagon signaling pathway (map04922)
  Alcoholic liver disease (map04936)

## Modules
  Fatty acid biosynthesis, initiation (M00082)
  Fatty acid biosynthesis in mitochondria, fungi (M00874)

## Diseases
  Acetyl-CoA carboxylase-alpha deficiency (H02711)

## Functional classification
  Enzymes > 2. Transferases > 2.1  Transferring one-carbon groups > 2.1.3  Carboxy- and carbamoyltransferases > 2.1.3.15  acetyl-CoA carboxytransferase
  Enzymes > 6. Ligases > 6.3  Forming carbon-nitrogen bonds > 6.3.4  Other carbon-nitrogen ligases > 6.3.4.14  biotin carboxylase
  Enzymes > 6. Ligases > 6.4  Forming carbon-carbon bonds > 6.4.1  Ligases that form carbon-carbon bonds (only sub-subclass identified to date) > 6.4.1.2  acetyl-CoA carboxylase

Name of this ortholog: acetyl-CoA carboxylase / biotin carboxylase 1
KEGG ortholog K11262
Symbol: ACACA
EC: 6.4.1.2, 6.3.4.14, 2.1.3.15

## Genes in model organisms
  Homo sapiens (human): ACACA, ACACB
  Mus musculus (house mouse): Acaca
  Drosophila melanogaster (fruit fly): ACC
  Caenorhabditis elegans (nematode): pod-2
  Saccharomyces cerevisiae (budding yeast): HFA1, ACC1
  Arabidopsis thaliana (thale cress): ACC1, ACC2
  Rattus norvegicus (rat): Acaca
  Danio rerio (zebrafish): acaca
  Schizosaccharomyces pombe (fission yeast): cut6
  Oryza sativa japonica (Japanese rice): ACC2, 4348450

## Cross-references
  GO: 0003989 0004075

## References
  Abu-Elheiga L et al. Human acetyl-CoA carboxylase: characterization, molecular cloning, and evidence for two isoforms. Proc Natl Acad Sci U S A 92:4011-5 (1995) PMID:7732023
  Zu X et al. Chemical genetics of acetyl-CoA carboxylases. Molecules 18:1704-19 (2013) doi:10.3390/molecules18021704
